O-Ureido-L-serine (cpd31248) in ModelSEED biochemistry

formula C4H9N3O4, charge 0, mass 163.0593; SMILES NC(=O)NOC[C@H]([NH3+])C(=O)[O-]; InChIKey ZFLDWYJOQSXISF-REOHCLBHSA-N

Synonyms: (2S)-2-Amino-3-(carbamoylamino)oxypropanoic acid; (2S)-2-Amino-3-[(carbamoylamino)oxy]propanoate; (2S)-2-ammonio-3-[(carbamoylamino)oxy]propanoate; (2S)-2-azaniumyl-3-[(carbamoylamino)oxy]propanoate; O-(carbamoylamino)-L-serine

KEGG C20639; MetaCyc CPD-15321; ChEBI 73389

Formed in:
- O-Acetyl-L-serine + Hydroxyurea <=> Acetate + H+ + O-Ureido-L-serine (rxn40255, EC 2.6.99.3)
Consumed in:
- O-Ureido-L-serine <=> O-Ureido-D-serine (rxn40275, EC 5.1.1.19)